# Delta;Ligand
Organism: Homo sapiens
Source: Surfaceome, subclasses

Members (5):
- DLK1, DLK2, DLL1, DLL3, DLL4